Regulon: TreR regulon
Species: Thermosipho africanus TCF52B
Database: RegPrecise 3
Biological process: Trehalose utilization
Effector: Trehalose
Regulator family: ROK
Regulator locus tag: THA_117, THA_842
Regulog: TreR - Thermotogales
Regulator type: Transcription factor
Regulation mode: repressor
Size: 5 genes in 2 operons
Method: comparative genomics reconstruction; positions are relative to the first gene's start codon

Regulated operons:
- treT-treR. Site: ATTTTTTCGAAATTCGAATTAAA at -35 (score 5.9). Genes: treT (THA_843): Trehalose synthase, nucleoside diphosphate glucose dependent; treR (THA_842): Regulator of trehalose utilization TreR, ROK family.
- treE-treF-treG. Sites: TTTAATTCGAATTTCGAAAAAAT at -327 (score 5.9); ATAAATTCGAAAATCGAAAAAAT at -56 (score 5.9). Genes: treE (THA_844): Trehalose ABC transporter, substrate-binding component; treF (THA_845): Trehalose ABC transporter, permease component 1; treG (THA_846): Trehalose ABC transporter, permease component 2.
